Pathway: protein lipoylation via endogenous pathway
Organism: Geotalea uraniireducens (strain Rf4) (Geobacter uraniireducens)

Class: Protein modification

Sub-pathway: protein N(6)-(lipoyl)lysine from octanoyl-[acyl-carrier-protein]
Step 1 of 2: Octanoyltransferase, gene lipB (Gura_1269), UniProt A5GAC4, EC 2.3.1.181
  octanoyl-[ACP] + L-lysyl-[protein] = N(6)-octanoyl-L-lysyl-[protein] + holo-[ACP] + H(+) [RHEA:17665]
  Location: Cytoplasm
  Function: Catalyzes the transfer of endogenously produced octanoic acid from octanoyl-acyl-carrier-protein onto the lipoyl domains of lipoate-dependent enzymes. Lipoyl-ACP can also act as a substrate although octanoyl-ACP is likely to be the physiological substrate.
  Evidence for the pathway: by sequence model
Step 2 of 2: Lipoyl synthase, gene lipA (Gura_0399), UniProt A5GCS6, EC 2.8.1.8
  [[Fe-S] cluster scaffold protein carrying a second [4Fe-4S](2+) cluster] + N(6)-octanoyl-L-lysyl-[protein] + 2 oxidized [2Fe-2S]-[ferredoxin] + 2 S-adenosyl-L-methionine + 4 H(+) = [[Fe-S] cluster scaffold protein] + N(6)-[(R)-dihydrolipoyl]-L-lysyl-[protein] + 4 Fe(3+) + 2 hydrogen sulfide + 2 5'-deoxyadenosine + 2 L-methionine + 2 reduced [2Fe-2S]-[ferredoxin] [RHEA:16585]
  Cofactors: [4Fe-4S] cluster
  Location: Cytoplasm
  Function: Catalyzes the radical-mediated insertion of two sulfur atoms into the C-6 and C-8 positions of the octanoyl moiety bound to the lipoyl domains of lipoate-dependent enzymes, thereby converting the octanoylated domains into lipoylated derivatives.
  Evidence for the pathway: by sequence model
